PRDM1
Type: protein
Organism: Homo sapiens
Identifier: O75626
Protein name: PR domain zinc finger protein 1

Curated causal relations that act on it:
1. PIAS1 (E3 SUMO-protein ligase PIAS1) up-regulates PRDM1 by sumoylation at Lys816 (PLVPVKVkQETVEPM).
  Evidence (PMID 22555612; Homo sapiens): Blimp_1 is subjected to pias1_mediated sumoylation at lysine 816 / it appears that sumo_modified blimp_1 is a more potent transcriptional repressor.
2. SOX17/POU5F1 (complex: POU5F1, SOX17) increases the expression of PRDM1 by transcriptional regulation.
  Evidence (PMID 31583686): Both SOX2 and SOX17 are able to partner with OCT4 and, as a consequence, recognize and bind specific binding motifs.6, 7 In human and mouse ESCs, SOX2/OCT4 bind to canonical motifs (CTTTGTCATGCAAAT-like), which are composite SOX (CATTGTC-like) and OCT (ATGCAAAT-like) motifs This way SOX17 and SOX2 regulate a common set of pluripotency and GC-related genes (PRDM14, DPPA4, TDGF1, NANOG, LIN28A, TRIM71, OTX2, PIM2) (Fig. 6). Additionally, in TCam-2 cells SOX17 binds to compressed motifs or SOX motifs (not bound by SOX2 in ECs), thereby regulating the PGC specifiers PRDM1 and TFAP2C, the GC-related genes NANOS3 and BMP7 and the cancer-related genes MYC and IGF1 (Fig. 6). In 2102EP cells, SOX2 further binds canonical elements or SOX motifs (not bound by SOX17 in TCam-2), regulating additional pluripotency genes (GDF3, LEFTY2, SALL4, SOX2 and POU5F1) (Fig. 6).
3. PAX5 (Paired box protein Pax-5) down-regulates the quantity of PRDM1 by transcriptional regulation.
  Evidence (PMID 9120274; Mus musculus): Overexpression of BSAP reduced Blimp-1 expression in CH12.LX.A2 clones but not in MPC11 clones. In addition, overexpression of BSAP in CH12.LX.A2 cells suppressed spontaneous appearance of cells with high Syndecan-1 expression and high amounts of intracytosolic as well as secreted Ig synthesi